3-one-23,24-bisnorchol-4-en-22-yl-CoA (cpd24006) in ModelSEED biochemistry

formula C43H62N7O18P3S, charge -4, mass 1093.0; SMILES C[C@H](C(=O)SCCNC(=O)CCNC(=O)[C@H](O)C(C)(C)COP(=O)([O-])OP(=O)([O-])OC[C@H]1O[C@@H](n2cnc3c(N)ncnc32)[C@H](O)[C@@H]1OP(=O)([O-])[O-])[C@H]1CC[C@H]2[C@@H]3CCC4=CC(=O)CC[C@]4(C)[C@H]3CC[C@]12C; InChIKey CJJBDUCNUMWUJX-ZKTJOKCMSA-J

Synonyms: 3-ketopregn-4-ene-20-carboxy-CoA(4-); 3-ketopregn-4-ene-20-carboxy-coenzyme A(4-); 3-oxo-23,24-bisnorchol-4-en-22-oyl-CoA; 3-oxo-23,24-bisnorchol-4-en-22-oyl-coenzyme A(4-); 3-oxo-4-pregnene-20-carboxyl-CoA; 3-oxochol-4-en-22-oyl-CoA; 3-oxopregn-4-ene-20-carboxy-coenzyme A(4-); 4-BNC-CoA

MetaCyc CPD-13700; ChEBI 83792

Formed in:
- CoA + 3,22-dioxochol-4-en-24-oyl-CoA <=> Acetyl-CoA + 3-one-23,24-bisnorchol-4-en-22-yl-CoA (rxn23126, EC 2.3.1.16)
- ATP + CoA + 3-one-23,24-bisnorchol-4-en-22-oate <=> PPi + AMP + 3-one-23,24-bisnorchol-4-en-22-yl-CoA (rxn51814)
Consumed in:
- NADH + O2 + H+ + 3-one-23,24-bisnorchol-4-en-22-yl-CoA => H2O + NAD + 9alpha-hydroxy-3-oxo-23,24-bisnorchol-4-en-22-CoA (rxn23141, EC 1.14.13.-)
- Acceptor + 3-one-23,24-bisnorchol-4-en-22-yl-CoA <=> 1,4-BNC-CoA + Donor-H2 (rxn23144, EC 1.3.99.4)
- Acceptor + 3-one-23,24-bisnorchol-4-en-22-yl-CoA <=> 3-oxo-23,24-bisnorchol-4,17(20)-dien-22-oyl-CoA + Donor-H2 (rxn23146, EC 1.3.99.-)
- O2 + 2 H+ + 3-one-23,24-bisnorchol-4-en-22-yl-CoA + 2 Reduced-ferredoxins <=> H2O + 9alpha-hydroxy-3-oxo-23,24-bisnorchol-4-en-22-CoA + 2 Oxidized-ferredoxins (rxn44200, EC 1.14.15.30)
- NAD + 3-one-23,24-bisnorchol-4-en-22-yl-CoA <=> NADH + H+ + 1,4-BNC-CoA (rxn51817)
- 3-one-23,24-bisnorchol-4-en-22-yl-CoA + Sulfur-Acceptors <=> 2 H+ + Donor-H2 + 3-oxochola-4,17-dien-22-oyl-CoA (rxn52256)